Urocanate (cpd00581) in ModelSEED biochemistry

formula C6H5N2O2, charge -1, mass 137.0; SMILES O=C([O-])/C=C/c1c[nH]cn1; InChIKey LOIYMIARKYCTBW-OWOJBTEDSA-M

Synonyms: (2E)-3-(1H-imidazol-4-yl)prop-2-enoate; (E)-3-(imidazol-4-yl)propenoate; 4-imidazoleacrylic acid; trans-urocanate; Urocanic acid; imidazoleacrylic acid; urocanic acid

KEGG C00785; MetaCyc UROCANATE; ChEBI 17771; BiGG urcan

Formed in:
- L-Histidine <=> NH3 + Urocanate (rxn00867, EC 4.3.1.3)
- 4-Imidazolone-5-propanoate <=> H2O + Urocanate (rxn02085, EC 4.2.1.49)
- H+ [outside] + Urocanate [outside] <=> H+ [inside] + Urocanate [inside] (rxn12604)
- A + Dihydrourocanate <=> Urocanate + AH2 (rxn40162, EC 1.3.99.33)
- Acceptor + Dihydrourocanate <=> Urocanate + Donor-H2 (rxn48042, EC 1.3.99.33)
Consumed in:
- H2O + Urocanate => 4-imidazolone-5-propanoate (rxn48809)